Relations of Homo sapiens PTTG1 in PhosphoSitePlus, through Pathway Commons

PTTG1 has its phosphorylation controlled by CAMK2A [PMID 21712546, 21983960, 23186163, 23749302, 24719451, 24781523 and 2 more]; GSK3B [PMID 21757741, 35988650].